Thiazolidinediones
organism not stated, Comparative Toxicogenomics Database, MeSH D045162

Thiazolidinediones binds to protein:
- PPARG (PMID 12163127)

Interactions in context:
- Thiazolidinediones binds to and results in increased activity of PPARG protein (PMID 15824748)
